Iscu: innate immunity interactions
Curated in InnateDB. Organism: Mus musculus.

- Iscu interacts with Irf8 (physical association; Iscu dna). chromatin immunoprecipitation array, macrophage, ascites, PMID 21731497